Organism: Bacillus subtilis 168
Source: SubtiWiki functional category

Genes and their functions:
- rapA (BSU_12430): control of sporulation initiation
   product: response regulator aspartate phosphatase
- rapB (BSU_36690): control of sporulation initiation
   product: response regulator aspartate phosphatase
- rapE (BSU_25830): control of sporulation initiation
   product: response regulator aspartate phosphatase
- rapH (BSU_06830): control of sporulation initiation and comA activity
   product: response regulator aspartate phosphatase
   reaction: binds to and thereby inhibits comA activity [PMID 17581123]; RapH dephosphorylates spo0F-P and thereby controls the phosphorelay [PMID 17581123]; in addition to dephosphorylating spo0F, RapH can antagonize sporulation by sterically blocking phosphoryl transfer to and from spo0F  [PMID 21346797]
   effectors: interaction with phrH inhibits dephosphorylation of spo0F and sequestration of comA by rapH [PMID 21908671]
- spo0E (BSU_13640): initiation of sporulation
   product: spo0A-P phosphatase
- yisI (BSU_10730): control of sporulation initiation
   product: spo0A-P phosphatase
- ynzD (BSU_17920): control of sporulation initiation
   product: Spo0A-P phosphatase

The category is: Phosphatases controlling the phosphorelay

Parent categories: Lifestyles > Sporulation > phosphorelay
